Enzyme: TAF9
Organism: Homo sapiens
Modification: acetylation
Protein name: Transcription initiation factor TFIID subunit 9

Substrates and sites (the sources may list a subunit or partner of the modifying enzyme):
H3-3B: Lys10 [SIGNOR; PMID 34811519]; Lys15 [SIGNOR; PMID 34811519]
H3-4: Lys10 [SIGNOR; PMID 34811519]; Lys15 [SIGNOR; PMID 34811519]
H3-5: Lys10 [SIGNOR; PMID 34811519]; Lys15 [SIGNOR; PMID 34811519]
H3-7: Lys10 [SIGNOR; PMID 34811519]; Lys15 [SIGNOR; PMID 34811519]
H3C13: Lys10 [SIGNOR; PMID 34811519]; Lys15 [SIGNOR; PMID 34811519]
H3C3: Lys10 [SIGNOR; PMID 34811519]; Lys15 [SIGNOR; PMID 34811519]
H3Y1: Lys10 [SIGNOR; PMID 34811519]
H3Y2: Lys10 [SIGNOR; PMID 34811519]